iRM23NL: Genome-scale metabolic model of Rothia mucilaginosa DSM20746 (BioModels MODEL2310240001): Aminoacyl-tRNA biosynthesis
Organism: Rothia mucilaginosa ATCC 25296
1 reaction and 1 gene.

1. Glutamyl-tRNA synthetase, EC 6.1.1.17, 6.1.1.24, 6.1.1.-
   ATP + L-Glutamate + TRNA (Glu) → AMP + L-Glutamyl-tRNA(Glu) + Diphosphate  (cytosol)
   Genes: gluQRS